Relations of Homo sapiens WTAP in Comparative Toxicogenomics Database, through Pathway Commons
Pathway Commons computed the links between genes from records about chemicals. Many just mean that two genes share a chemical or a treatment in the cited papers.

WTAP has its expression controlled by TP53 [PMID 15016801].
WTAP has its state changed by OGA.
WTAP is affected by 5-fluorouracil; Arsenic [PMID 35363433]; CGP 52608 [PMID 28238834]; FR900359 [PMID 37730182]; N(alpha)-methyl-L-tryptophan [PMID 31054353]; N-acetyl-L-cysteine [PMID 31004932]; PhIP [PMID 20816883]; S-(1,2-dichlorovinyl)-L-cysteine [PMID 35811015]; all-trans-retinoic acid [PMID 23724009]; amiodarone [PMID 19774075]; benzo[a]pyrene [PMID 17879257]; benzo[a]pyrene diol epoxide I [PMID 20018196]; bisphenol A [PMID 34186270]; bisphenol F [PMID 34186270]; cadmium dichloride [PMID 26472689, 33453195]; cobalt atom [PMID 32827984]; crocidolite asbestos [PMID 25757056]; cyclosporin A [PMID 20106945]; disodium selenite [PMID 18175754]; enzyme inhibitor [PMID 23301498]; formaldehyde [PMID 20655997]; hydrogen peroxide [PMID 18951874]; lipopolysaccharide [PMID 35811015]; methyl methanesulfonate [PMID 23649840]; nickel sulfate [PMID 22714537].
WTAP is affected by sodium arsenite [PMID 22714537, 29301061, 29680375, 30654086, 31004932]; sunitinib [PMID 31533062]; tamoxifen [PMID 15604281]; temozolomide [PMID 31758290]; theophylline [PMID 18951874]; valproic acid [PMID 17963808, 20546886, 23179753, 24383497, 25979313, 27188386 and 1 more]; zoledronic acid [PMID 24714768].
WTAP is in a complex with RORA.